Pathway figure: Notch signaling pathway – details in the text
Paper: The Notch ligand Delta-like 4 (DLL4) as a target in angiogenesis-based cancer therapy?. Marlena Brzozowa, et al. Contemp Oncol (Pozn). 2013;17(3):234-237. PMC3934076, F1
